Class: G protein-coupled receptor

Ligands:
- Endogenous: α-neoendorphin [PDYN|Pdyn|Pdyn] (agonist, full agonist; pIC50 8.0; mouse; PMID 8393575)
- Endogenous: β-endorphin [POMC] (agonist, full agonist; pKi 8.3; human; PMID 9686407)
- Endogenous: [Leu]enkephalin [PENK|Penk|Penk] (agonist, full agonist; pKi 8.4; mouse; PMID 8114680)
- Endogenous: [Leu]enkephalin [PENK|Penk|Penk] (agonist, full agonist; pKi 8.7; human; PMID 9686407)
- Endogenous: [Met]enkephalin [PENK|Penk|Penk] (agonist, full agonist; pIC50 7.4; mouse; PMID 8393575)
- Endogenous: dynorphin A [PDYN|Pdyn|Pdyn] (agonist, full agonist; pKi 7.4; human; PMID 9686407)
- Endogenous: dynorphin A-(1-13) [PDYN|Pdyn|Pdyn] (agonist, full agonist; pKi 7.8; human; PMID 9686407)
- Endogenous: dynorphin A-(1-8) [PDYN|Pdyn|Pdyn] (agonist, partial agonist; pKi 8.4; human; PMID 9686407)
- Endogenous: dynorphin B [PDYN|Pdyn|Pdyn] (agonist, full agonist; pKi 7.8; human; PMID 9686407)
- Endogenous: endomorphin-1 (agonist, full agonist; pKi 6.1; human; PMID 9849897)
- Approved drug: (-)-pentazocine (agonist, full agonist; pKi 7.3; human; PMID 9686407)
- Approved drug: fentanyl (agonist, full agonist; pKi 6.8; human; PMID 9686407)
- Approved drug: hydromorphone (agonist; pKi 7.4; human; PMID 19282177)
- Approved drug: morphine (agonist, full agonist; pKi 6.9; human; PMID 9686407)
- Approved drug: nalbuphine (agonist, partial agonist; pKi 6.2; human; PMID 19282177)
- Approved drug: nalmefene (agonist, partial agonist; pKi 8.1; human; PMID 9686407)
- Approved drug: nalorphine (agonist, partial agonist; pKi 7.4; human; PMID 9686407)
- Approved drug: pethidine (agonist; pIC50 5.0; human; PMID 11585443)
- Approved drug: tramadol (agonist, non-selective; pKi 8.0; human; PMID 19027293)
- Approved drug: alvimopan (antagonist; pKi 7.9; human; PMID 18313920)
- Approved drug: eluxadoline (antagonist; pKi 8.9; rat; PMID 22695132)
- Approved drug: methylnaltrexone (antagonist; pKi 6.1; human; PMID 19282177)
- Approved drug: naldemedine (antagonist, selective; pKi 9.0; human; PMID 30446313)
- Approved drug: naloxone (antagonist; pKi 7.2; human; PMID 9686407)
- Approved drug: naloxone (antagonist; pIC50 6.2; mouse; PMID 8393575)
- Approved drug: naloxone (antagonist; pKi 7.8; mouse; PMID 8114680)
- Approved drug: naltrexone (antagonist; pKi 8.0; human; PMID 9686407)
- Approved drug: naltrexone (antagonist; pKi 6.8; mouse; PMID 8114680)
- Approved drug: samidorphan (antagonist; pKi 8.6; human; PMID 15808478)
- β-endorphin [POMC] (agonist, full agonist; pKi 9.0; mouse; PMID 8114680)
- (-)-bremazocine (agonist, full agonist; pKi 9.0; human; PMID 9686407)
- (-)-cyclazocine (agonist, partial agonist; pKi 9.1; human; PMID 9686407)
- (-)-methadone (agonist, full agonist; pKi 6.9; human; PMID 9686407)
- ADL5747 (agonist, selective; pKi 8.6; human; PMID 19694468)
- ADL5859 (agonist, selective; pKi 9.1; human; PMID 18788723)
- AR-M1000390 (agonist, selective; pIC50 9.1; human)
- AR-M1000390 (agonist, selective; pKi 7.0; human; PMID 12875901)
- AZD7268 (agonist; pKi 9.5; human)
- BU08028 (agonist, partial agonist; pKi 8.8; human; PMID 21177476)
- BW373U86 (agonist; pKi 8.7; rat; PMID 8246159)
- BW373U86 (agonist, selective; pKi 9.5; human; PMID 18788723)
- C6-Quino (agonist, partial agonist; pKi 8.9; human; PMID 40082451)
- DADLE (agonist, full agonist; pKi 9.1; mouse; PMID 8114680)
- DADLE (agonist, full agonist; pKi 9.2; human; PMID 9686407)
- DPDPE (agonist, full agonist; pKi 7.9; mouse; PMID 8114680)
- DPDPE (agonist, full agonist, selective; pKi 8.8; human; PMID 9686407, 6310598)
- DSLET (agonist, full agonist; pKi 9.3; human; PMID 9686407)
- DSLET (agonist, full agonist; pKi 8.3; mouse; PMID 8114680)
- DSTBULET (agonist, full agonist; pKi 8.6; human; PMID 2831220)
- PN6047 (agonist, biased agonist; pKi 7.2; human; PMID 31594792)
- SCH221510 (agonist; pKi 5.5; human; PMID 18492950)
- SNC80 (agonist, full agonist, selective; pKi 7.2; human; PMID 9178661, 8035418)
- SRI22141 (agonist; pEC50 8.9; human; PMID 31201990)
- SRI22141 (agonist; pKi 8.3; human; PMID 31201990)
- TAN-67 (agonist; pIC50 8.4; mouse; PMID 11765135)
- UFP-512 (agonist, selective; pKi 10.2; human; PMID 18069089)
- [3H]DPDPE (agonist, full agonist; pKd 8.9; human; PMID 2986120)
- [3H][D-Ala2]deltorphin I (agonist; pKd 9.4; human; PMID 1329092)
- [3H]deltorphin II (agonist, full agonist; pKd 8.7; human; PMID 1313131)
- [3H]diprenorphine (agonist, full agonist; pKi 9.3; human; PMID 9686407, 1313812)
- [D-Ala2]deltorphin II (agonist, full agonist, selective; pKi 8.8; human; PMID 2544892)
- atoxifent (agonist; pEC50 8.7; human; PMID 38810170)
- bilorphin (agonist; pKi 6.7; human; PMID 31611414)
- carfentanil (agonist; pKi 8.5; guinea pig; PMID 1310142)
- cebranopadol (agonist; pKi 7.7; human; PMID 24713140)
- deltorphin II (agonist, full agonist; pKi 8.5; mouse; PMID 8114680)
- deltorphin II (agonist, full agonist; pKi 8.8; human; PMID 9686407)
- dihydromorphine (agonist, full agonist; pKi 6.7; human; PMID 9686407)
- diprenorphine (agonist, full agonist; pKi 9.3; human; PMID 9686407)
- dynorphin-(1-11) (agonist, full agonist; pKi 8.0; human; PMID 9686407)
- ethylketocyclazocine (agonist, full agonist; pKi 8.5; human; PMID 9686407)
- ethylketocyclazocine (agonist, full agonist; pIC50 6.2; mouse; PMID 8393575)
- etonitazene (agonist, full agonist; pKi 6.7; human; PMID 9686407)
- etorphine (agonist, full agonist; pKi 8.8; human; PMID 9686407)
- normorphine (agonist, full agonist; pKi 7.1; human; PMID 9686407)
- oxycodegol (agonist; pKi 5.4; human; PMID 28778859)
- BMS-986187 (allosteric modulator, positive; pKi 8.1; human; BMS-986187 significantly increased the binding affinity of Leu-Enkephalin from 221 nM to 7 nM)
- β-FNA (antagonist; pKi 7.9; human; PMID 9686407)
- AT-076 (antagonist; pKi 7.7; human; PMID 9686407, 12801588)
- BNTX (antagonist; pKi 8.4; human; PMID 9686407)
- BNTX (antagonist; pKi 9.2; mouse; PMID 8114680)
- BNTX (antagonist, inverse agonist; pKi 8.7; rat; PMID 10516632)
- CTAP (antagonist; pKi 6.4; human; PMID 9686407)
- ICI 174,864 (antagonist, inverse agonist; pKi 7.4; rat; PMID 10516632)
- NFP (antagonist; pKi 6.8; human; PMID 30608693)
- TIPPψ (antagonist, inverse agonist, selective; pKi 9.0; human; PMID 9686407, 8230106)
- UFP-505 (antagonist; pKi 9.8; human; PMID 22194444, 29524334)
- [3H]naltriben (antagonist; human; PMID 9696425)
- [3H]naltrindole (antagonist; pKd 10.4; rat; PMID 1313133)
- aticaprant (antagonist; pKi 6.8; human; PMID 24071566)
- naltriben (antagonist; pKi 10.9; mouse; PMID 8114680)
- naltriben (antagonist, selective; pKi 10.0; human; PMID 9686407, 1851833)
- naltriben (antagonist, inverse agonist; pKi 10.0; rat; PMID 10516632)
- naltrindole (antagonist; pKi 10.7; mouse; PMID 8114680)
- naltrindole (antagonist, selective; pKi 9.7; human; PMID 9686407, 2832195)
- navacaprant (antagonist; pIC50 5.2; human; PMID 30707578)
- nor-binaltorphimine (antagonist; pKi 8.2; human; PMID 9686407)
- nor-binaltorphimine (antagonist; pIC50 6.7; mouse; PMID 8393575)
- quadazocine (antagonist; pKi 8.9; human; PMID 9686407)
- zyklophin (antagonist; pKi 5.0; human; PMID 15999987)
- compound 16 [PMID: 31498617] (binding; pKi 5.6; human; PMID 31498617)

Rank order of potency: β-endorphin, [Leu]enkephalin, [Met]enkephalin (Human)
Rank order of potency: β-endorphin, [Leu]enkephalin, [Met]enkephalin (Mouse)
Rank order of potency: β-endorphin, [Leu]enkephalin, [Met]enkephalin (Rat)

Target: δ receptor
Family: Opioid receptors
Genes: human OPRD1; mouse Oprd1; rat Oprd1